A drug

Properties
- Formula: C20H10O5. 2Na
- Exact mass: 376.0324
- Mol weight: 376.27

Efficacy
- Diagnostic aid (corneal trauma indicator)

The drug described above: Fluorescein sodium (JP19/USP)
KEGG drug D02024
Also called: Floures (TN)

Classification
- Anatomical Therapeutic Chemical (ATC) classification > S SENSORY ORGANS > S01 OPHTHALMOLOGICALS > S01J DIAGNOSTIC AGENTS > S01JA Colouring agents > S01JA01 Fluorescein
- Therapeutic category of drugs in Japan > 7  Agents not mainly for therapeutic purpose > 72  Intracorporeal diagnostic agents > 729  Miscellaneous > 7290  Miscellaneous
- Drugs listed in the Japanese Pharmacopoeia > Chemicals

Comment
- Therapeutic category: 7290
- ATC code: S01JA01
- Chemical structure group: DG01146
- Product (DG01146): D01261<JP> D02024<JP/US>
- Product (mixture): D11645<US>

Cross-references
- CAS: 518-47-8
- PubChem: 7849086
- LigandBox: D02024
- J-GLOBAL: J4.479B
